Conceptual diagram of the fate and sensing of proinsulin folding in pancreatic ß-cells
Lessons from animal models of endocrine disorders caused by defects of protein folding in the secretory pathway. Yoshiaki Morishita, et al. Mol Cell Endocrinol. ;499:110613-110613. PMC6886696, F2

Newly-synthesized proinsulin may achieve the native state (in green), and when it meets all ER quality control requirements, the native proinsulin is allowed anterograde transport through the Golgi complex to secretory granules, where insulin is made and stored for release in response to glucose challenge. Newly-synthesized proinsulin may misfold into forms bearing non-native intramolecular or intermolecular disulfide bonds. These forms are “off pathway” (in red) and it is currently unknown if they can be returned to proper folding. Additionally, similar to that seen for mutant pro-AVP (see ), misfolded proinsulin can recruit innocent bystander (wild-type) proinsulin into aberrant protein complexes. The misfolding of proinsulin in pancreatic ß-cells can be detected by ER stress sensor proteins (red dotted lines). The activities of all three ER sensors (IRE1, PERK and ATF6) contribute to a proper ER folding environment for proinsulin (blue dotted lines). When the misfolded proinsulin accumulates in the ER (as has been observed for MIDY mutants, and in early type 2 diabetes) some of the misfolded molecules are likely to be degraded via ERAD and ER-phagy, but excessive accumulation of misfolded proinsulin is likely to trigger ß-cell failure.
